(2-Naphthyl)methanol
KEGG compound C02909
Also called: 2-Naphthalenemethanol; 2-Hydroxymethylnaphthalene

## Properties
  Formula: C11H10O
  Exact mass: 158.0732
  Mol weight: 158.20

## Reactions
  2-Methylnaphthalene + Oxygen + NADH + H+ <=> (2-Naphthyl)methanol + NAD+ + H2O (R06926, EC 1.14.13.-)
  (2-Naphthyl)methanol + NAD+ <=> 2-Naphthaldehyde + NADH + H+ (R06927, EC 1.1.1.1)
  (2-Naphthyl)methanol + Oxygen + NADH + H+ <=> cis-1,2-Dihydroxy-1,2-dihydro-7-hydroxymethylnaphthalene + NAD+ (R06930, EC 1.14.12.12)

## Pathways
  Naphthalene degradation (map00626)
  Microbial metabolism in diverse environments (map01120)
  Degradation of aromatic compounds (map01220)

## Cross-references
  CAS: 1592-38-7
  PubChem: 5834
  PDB-CCD: 2NA[PDBj]
  NIKKAJI: J149.365E
